PRX1 (SGD:S000000160)
GO-CAM causal activity model. Organism: Saccharomyces cerevisiae S288C.

Annotated activities:
- PRX1 acts in cell redox homeostasis [PMID 10681558]
- PRX1 has thioredoxin-dependent peroxiredoxin activity; input hydrogen peroxide [PMID 10821871]
- PRX1 has thioredoxin-dependent peroxiredoxin activity [PMID 10681558]
Other statements:
- PRX1 (located in mitochondrion) [PMID 10681558]
- PRX1 (located in mitochondrion) [PMID 10821871]
- PRX1 (located in mitochondrion) [PMID 14576278]
- PRX1 (located in mitochondrion) [PMID 16823961]
- PRX1 (located in mitochondrion) [PMID 24769239]